Triacylglycerol (18:0/18:1(9Z)/18:0) (cpd30576) in ModelSEED biochemistry

Formed in:
- octadecanoyl-CoA + 1,2-Diacyl-sn-glycerol (1-octadecanoyl,2-(9Z)-octadecenoyl, 18:0/18:1(9Z)) <=> CoA + Triacylglycerol (18:0/18:1(9Z)/18:0) (rxn34812)
Consumed in:
- H2O + Triacylglycerol (18:0/18:1(9Z)/18:0) <=> H+ + ocdca + 1,2-Diacyl-sn-glycerol (1-octadecanoyl,2-(9Z)-octadecenoyl, 18:0/18:1(9Z)) (rxn35106)